Protein: Mvk (mevalonate kinase)
Species: Rattus norvegicus
Database: PhosphoSitePlus regulatory sites
Protein type: EC 2.7.1.36; Kinase, other; RNA-binding; Secondary Metabolites Metabolism - terpenoid backbone biosynthesis; Translation
UniProt: P17256

Modified sites with a known effect (2):
- K256 sumoylation: GVRSRLIkFPEIMAP | process: translation, inhibited | PMID 20167237
- K345 sumoylation: GCGITLLkPGLERAK | domain GHMP_kinases_C | process: translation, inhibited | PMID 20167237
